TNF-alpha (cpd28227) in ModelSEED biochemistry

Synonyms: a TNF-alpha precursor; a tumor necrosis factor alpha precursor

MetaCyc TNF-alpha

Consumed in:
- TNF-alpha <=> active-TNF (rxn18159, EC 3.4.24.86)
- H2O + TNF-alpha <=> active-TNF + Peptides-holder (rxn43024, EC 3.4.24.86)